Reaction: NADH + H+ + L-Tagatose <-> NAD+ + L-Talitol (SABIO-RK)
MetaNetX Reaction: MNXR133605

Trichoderma reesei: L-arabinitol 4-dehydrogenase (EC 1.1.1.12), lad1 (Q96V44). Source: The metabolic role and evolution of L-arabinitol 4-dehydrogenase of Hypocrea jecorina (PMID 15128296).
  - NADH + L-Tagatose + H+ => NAD+ + L-Talitol; rate law Michaelis-Menten; recombinant; pH 7, 25 °C; kcat 0.0037 ± 0.0001 s^-1, Vmax 3e-09 ± 1e-10 mol s^-1 g^-1, concentration(NADH) 0.0002 M, concentration(L-Tagatose) 0.01 to 0.1 M, kcat/Km(L-Tagatose) 0.13 ± 0.008 M^-1 s^-1, Km(L-Tagatose) 0.028 ± 0.001 M